Guanine nucleotide-binding protein G(I)/G(S)/G(T) subunit beta-3 (gene GNB3, UniProt P16520, HMDBP08400, locus 12p13); also called Transducin beta chain 3

Organism: Homo sapiens
General function: Involved in GTPase activity
Specific function: Guanine nucleotide-binding proteins (G proteins) are involved as a modulator or transducer in various transmembrane signaling systems. The beta and gamma chains are required for the GTPase activity, for replacement of GDP by GTP, and for G protein- effector interaction
Domains: WD40 (PF00400)

Associated metabolites
Guanosine triphosphate; Guanosine diphosphate; Guanosine monophosphate

References
PMID 15489334, PMID 9074930, PMID 8723724, PMID 19255495, PMID 2107550, PMID 10904009